Insulin signalling pathway activated in retina and RB
Phosphoproteomics of Retinoblastoma: A Pilot Study Identifies Aberrant Kinases. Lakshmi Dhevi Nagarajha Selvan, et al. Molecules. 2018 Jun;23(6):1454. PMC6100359, F1

Insulin signalling pathway activated in retina and RB. Akt mediated downstream signalling of FOXO1 and BCL-2 antagonist of cell death (BAD) play different roles in retina and retinoblastoma. The insulin pathway has a cell survival role rather than acting as a storage pathway in retina and retinoblastoma.

Automatic matches of the figure's words to Homo sapiens gene names (unchecked): CBL, FAS, UNK, INS, INSR, TSC2, RHEB, BAD, MTOR, EIF4E, GRB2, ELK1, GSK3B
Automatic matches of the figure's words to Mus musculus gene names (unchecked): Cbl, Acc, Fas, Unk, Ps, Insr, Tsc2, Rheb, Bad, Lar, Mtor, Eif4e, Grb2, ras, Elk1
